Organism: Neisseria meningitidis serogroup B (strain ATCC BAA-335 / MC58)

Member: 2-dehydro-3-deoxyphosphooctonate aldolase, gene kdsA (NMB1283), UniProt Q9JZ55, EC 2.5.1.55
  D-arabinose 5-phosphate + phosphoenolpyruvate + H2O = 3-deoxy-alpha-D-manno-2-octulosonate-8-phosphate + phosphate [RHEA:14053]
  Location: Cytoplasm
  Evidence for the pathway: by sequence model
Member: 3-deoxy-manno-octulosonate cytidylyltransferase, gene kdsB (NMB0675), UniProt Q9K0D6, EC 2.7.7.38
  3-deoxy-alpha-D-manno-oct-2-ulosonate + CTP = CMP-3-deoxy-beta-D-manno-octulosonate + diphosphate [RHEA:23448]
  Location: Cytoplasm
  Evidence for the pathway: by sequence model

Pathway: lipopolysaccharide biosynthesis (bacterial outer membrane biogenesis) in Neisseria meningitidis serogroup B (strain ATCC BAA-335 / MC58).
